sperm axonemal maintenance protein CFAP97D1
KEGG ortholog K25531
Symbol: CFAP97D1

## Functional classification
  KEGG Orthology (KO) > Brite Hierarchies > Protein families: signaling and cellular processes > Cilium and associated proteins
  Cilium and associated proteins > Motile cilia and associated proteins > Sperm associated proteins

## Genes in model organisms
  Homo sapiens (human): CFAP97D1
  Mus musculus (house mouse): Cfap97d1
  Rattus norvegicus (rat): Cfap97d1

## References
  Oura S et al. Cfap97d1 is important for flagellar axoneme maintenance and male mouse fertility. PLoS Genet 16:e1008954 (2020) PMID:32785227
